One subsystem of Swainston2016 - Reconstruction of human metabolic network (Recon 2.2) (BioModels MODEL1603150001), a genome-scale metabolic model of Homo sapiens: 5 reactions and 2 genes.

1. glucose-1-phosphate thymidylyltransferase, EC 2.7.7.24
   H+ + alpha-D-glucose 1-phosphate(2-) + dTTP(4-) => diphosphate(3-) + dTDP-alpha-D-glucose(2-)  (cytoplasm)

2. dTDPglucose 4,6-dehydratase, EC 4.2.1.46
   dTDP-alpha-D-glucose(2-) => H2O + dTDP-4-dehydro-6-deoxy-alpha-D-glucose(2-)  (cytoplasm)
   Genes: TGDS
   Evidence: PMID 12477932

3. dTDP-4-dehydrorhamnose 3,5-epimerase, EC 5.1.3.13
   dTDP-4-dehydro-6-deoxy-alpha-D-glucose(2-) => dTDP-4-dehydro-6-deoxy-L-mannose(2-)  (cytoplasm)
   Evidence: PMID 9893952

4. dTDP-4-dehydrorhamnose reductase, EC 1.1.1.133
   3 H+ + NADPH(4-) + dTDP-4-dehydro-6-deoxy-L-mannose(2-) => NADP(3-) + dTDP-L-rhamnose  (cytoplasm)
   Evidence: PMID 9893952

5. UDP-D-glucuronate decarboxylase, Golgi apparatus, EC 4.1.1.35
   H+ + UDP-alpha-D-glucuronate(3-) => CO2 + UDP-alpha-D-xylose(2-)  (Golgi apparatus)
   Genes: UXS1
   Evidence: PMID 11877387, 4293108, 8496172

Subsystem: Nucleotide sugar metabolism